HEBP1 (Homo sapiens): relations recorded in Comparative Toxicogenomics Database
Gene-to-gene relations here were derived automatically, often by joining two papers through a shared chemical. They need not mean that one gene acts on the other.

HEBP1 has its expression controlled by NOG [PMID 27188386].
HEBP1 has its state changed by AQP7 [PMID 11972053, 32406909]; AQP9 [PMID 11972053, 19341753, 32406909]; AS3MT [PMID 28537708, 32406909]; CTSL [PMID 23968587, 32406909]; GSTO1 [PMID 16930657, 32406909]; PNP [PMID 12928150, 19248796, 32406909]; SLCO1B1 [PMID 16479312, 32406909].
HEBP1 is affected by 17beta-estradiol [PMID 19619570, 21185374]; 2,2',4,4'-Tetrabromodiphenyl ether [PMID 31675489]; 2,3,7,8-tetrachlorodibenzodioxine [PMID 19619570, 19770486, 28213091]; 2,4-dibromophenyl 2,4,6-tribromophenyl ether [PMID 31675489]; CGP 52608 [PMID 28238834]; Enterolactone [PMID 19167446]; N(alpha)-methyl-L-tryptophan [PMID 31054353]; N-methyl-4-phenylpyridinium [PMID 24810058]; aflatoxin B1 [PMID 27153756]; all-trans-retinoic acid [PMID 33167477]; arsenite(3-) [PMID 32406909]; atrazine [PMID 22378314]; benzo[a]pyrene [PMID 20106945, 21632981]; bisphenol A [PMID 31675489, 37567409]; cisplatin [PMID 27594783]; cobalt dichloride [PMID 19376846]; copper(II) sulfate [PMID 19549813]; coumestrol [PMID 19167446]; dinophysistoxin 1 [PMID 28939011]; dorsomorphin [PMID 27188386]; entinostat [PMID 27188386]; hydralazine [PMID 17183730]; ivermectin [PMID 32959892]; lead(0) [PMID 19921347]; paracetamol [PMID 25704631, 33387578].
HEBP1 is affected by protein kinase inhibitor [PMID 28003376]; thimerosal [PMID 27188386]; trichostatin A [PMID 24935251]; tunicamycin [PMID 22378314]; valproic acid [PMID 17183730, 19101580, 21427059, 23179753, 24383497, 25979313 and 2 more].
HEBP1 is in a complex with G3BP1; RORA.